MNXR198001: 5-fluorodeoxyuridine:phosphate deoxy-alpha-D-ribosyltransferase

Reaction: 2-deoxy-alpha-D-ribose 1-phosphate + 5-fluorouracil = floxuridine + phosphate
Mass and charge balanced.
Compounds:
- 2-deoxy-alpha-D-ribose 1-phosphate (MNXM1108138; chebi:57259), C5H9O7P, charge -2, SMILES O=P([O-])([O-])O[C@@H]1C[C@H](O)[C@@H](CO)O1
- 5-fluorouracil (MNXM1368741; chebi:46345), C4H3FN2O2, charge 0, SMILES O=C1NC=C(F)C(=O)N1
- floxuridine (MNXM6122; chebi:60761), C9H11FN2O5, charge 0, SMILES O=C1NC(=O)N([C@H]2C[C@H](O)[C@@H](CO)O2)C=C1F
- phosphate (MNXM9; chebi:43474), HO4P, charge -2, SMILES [H]OP(=O)([O-])[O-]
EC numbers: 2.4.2.3 (uridine phosphorylase); 2.4.2.4 (thymidine phosphorylase)

The same reaction in each source database:
- KEGG R08230 (5-fluorodeoxyuridine:phosphate deoxy-alpha-D-ribosyltransferase): 5-FU + 2-Deoxy-D-ribose 1-phosphate <=> 5-Fluorodeoxyuridine + Orthophosphate
- SABIO-RK 10166: Phosphate + 5-Fluorodeoxyuridine = 2-Deoxy-D-ribose 1-phosphate + 5-FU
